Equation: [mycoredoxin]-L-dithiol + a hydroperoxide = [mycoredoxin]-L-disulfide + an alcohol + H2O
Left side:
- [mycoredoxin]-L-dithiol: GENERIC:16138; reactive part L-cysteine residue (CHEBI:29950, position n); reactive part L-cysteine residue (CHEBI:29950, position n+3)
- a hydroperoxide [peroxol]: CHEBI:35924; formula HO2R, charge 0; SMILES *OO
Right side:
- [mycoredoxin]-L-disulfide: GENERIC:16137; reactive part L-cystine residue (CHEBI:50058)
- an alcohol [alcohol]: CHEBI:30879; formula HOR, charge 0; SMILES *O
- H2O [water]: CHEBI:15377; formula H2O, charge 0; SMILES O
Reaction SMILES (left to right): *N[C@@H](CS)C(*)=O.*N[C@@H](CS)C(*)=O.*OO>>*N[C@@H](CSSC[C@H](N*)C(*)=O)C(*)=O.*O.[H]O[H]
Status: approved, chemically balanced.
Specific form of: a hydroperoxide + [protein]-dithiol = [protein]-disulfide + an alcohol + H2O (RHEA:10008)

Enzymes curated in Swiss-Prot (3 proteins, 3 organisms):
- Mycobacterium tuberculosis (strain ATCC 25618 / H37Rv): ahpE (P9WIE3; experimental; PMID:19737009)
- Mycobacterium bovis (strain ATCC BAA-935 / AF2122/97): ahpE (P65689; by similarity)
- Mycobacterium tuberculosis (strain CDC 1551 / Oshkosh): ahpE (P9WIE2; by similarity)

Literature: PMID:27417938, PMID:24379404, PMID:27471753, PMID:19737009, PMID:12517450

Enzyme classification: EC 1.11.1.29, mycoredoxin-dependent peroxiredoxin
Gene Ontology function: GO:0051920 peroxiredoxin activity
Cross-references: MetaCyc RXN-20699
Rhea entry RHEA:62640.
